Hierarchical nomenclature system of omic-specific metabolic signatures in OncoMetabolismGPS
A pan-cancer atlas of metabolic regulatory circuitries integrating multi-omic, immune, and clinical dimensions. Higor Almeida Cordeiro Nogueira, et al. Front Mol Biosci. 2026 May 26;13(NA). PMC13261907, F3

Hierarchical nomenclature system of omic-specific metabolic signatures in OncoMetabolismGPS. This figure illustrates the extended nomenclature and coding structure used to uniquely identify and rank multi-omic metabolic signatures. Each signature is encoded by a 14-token alphanumeric string that integrates tumor context, metabolic and regulatory dimensions, phenotypic behavior, and immune classification. The coding sequence follows the format: [CTAB]-[USI].[MET].[PATH].[MCD].[RCC].[OFC].[PFC].[SCS].[TNC].[HRC].[SMC].[TMC].[TIC]. Here, CTAB is the TCGA tumor abbreviation (cancer abbreviations defined in Supplementary Table S7), USI the unique series identifier, MET the metabolic category (e.g., lipid, amino acid, carbohydrate), PATH the pathway index within that category, MCD the metabolic cell death flag, RCC the regulatory circuitry code flag for interaction(s) with common regulators, OFC and PFC the omic and phenotypic layer codes, SCS the correlation sign (positive or negative), TNC the tumor-versus-normal expression code, HRC and SMC the hazard-direction and survival worst-group templates across the survival metrics DSS (disease-specific survival), DFI (disease-free interval), PFI (progression-free interval), and OS (overall survival), TMC the tumor-microenvironment class (anti-tumoral, dual, or pro-tumoral), and TIC the immune phenotype (hot, cold, or variable). Relative to the earlier nomenclature used for RCD-associated signatures (Li Q. et al., 2024), three new fields are introduced: MET (metabolism code), PATH (pathway code), and RCC (regulatory circuitry code), extending the system from 11 to 14 components
